# KCNJ11
Organism: Homo sapiens

Complexes listed under this subunit:
- KCNJ11 x4 [PDB; PDB:7s5t]
- KATP channel: ABCC9, ABCC8, KCNJ11, KCNJ8 [SIGNOR]
- KCNJ11-ABCC9 complex: ABCC9, KCNJ11 [CORUM, ComplexPortal; PMID 9831708, 25236767, 20086079, 14755292, 18079561, 19079561, 9382894]
- Inward rectifying potassium channel complex, Kir6.2-SUR1: ABCC8 x4, KCNJ11 x4 [ComplexPortal, PDB; PMID 29286281, 17021801, 9488482, 10194514, 9182806, 20086079, 14755292, 18079561, 9382894; PDB:7S60, PDB:6C3P, PDB:7s5y, PDB:7s5z, PDB:7s60, PDB:7S5Z, PDB:7S5X, PDB:6C3O]